MNXR108277: flavanone,2-oxoglutarate:oxygen oxidoreductase (dehydrating)

Reaction: luteolin + CO2 + H(+) + succinate + H2O = (S)-eriodictyol + 2-oxoglutarate + O2
Mass and charge balanced.
Compounds:
- luteolin (MNXM1086; chebi:57545), C15H9O6, charge -1, SMILES O=C1C=C(C2=CC(O)=C(O)C=C2)OC2=CC([O-])=CC(O)=C12
- CO2 (MNXM13; chebi:16526), CO2, charge 0, SMILES O=C=O
- H(+) (MNXM1; mnx:PROTON), H, charge 1, SMILES [H+]
- succinate (MNXM25; chebi:30031), C4H4O4, charge -2, SMILES O=C([O-])CCC(=O)[O-]
- H2O (WATER; mnx:WATER), H2O, charge 0, SMILES [H]O[H]
- (S)-eriodictyol (MNXM1326; chebi:28412), C15H12O6, charge 0, SMILES O=C1C[C@@H](C2=CC(O)=C(O)C=C2)OC2=C1C(O)=CC(O)=C2
- 2-oxoglutarate (MNXM1368744; chebi:16810), C5H4O5, charge -2, SMILES O=C([O-])CCC(=O)C(=O)[O-]
- O2 (MNXM735438; chebi:15379), O2, charge 0, SMILES O=O
EC numbers: 1.14.11.22 (Transferred entry: 1.14.20.5); 1.14.20.5 (flavone synthase I)

The same reaction in each source database:
- KEGG R03590 (flavanone,2-oxoglutarate:oxygen oxidoreductase (dehydrating)): Eriodictyol + 2-Oxoglutarate + Oxygen <=> Luteolin + Succinate + CO2 + H2O
- MetaCyc RXN-7687: (2S)-eriodictyol + 2-oxoglutarate + dioxygen => luteolin + succinate + CO2 + H2O
- ModelSEED rxn02564 (flavanone,2-oxoglutarate:oxygen oxidoreductase (dehydrating); R03590): O2 + 2-Oxoglutarate + Eriodictyol = H2O + CO2 + Succinate + H+ + Luteolin
- ModelSEED rxn30921 (RXN-7687; flavanone,2-oxoglutarate:oxygen oxidoreductase (dehydrating); reac_969): O2 + 2-Oxoglutarate + Eriodictyol = H2O + CO2 + Succinate + H+ + Luteolin
